Menaquinone biosynthesis in Bacillus cereus (strain AH820)

Class: Quinol/quinone metabolism

Member: 2-succinylbenzoate--CoA ligase, gene menE (BCAH820_4965), UniProt B7JDD6, EC 6.2.1.26
  2-succinylbenzoate + ATP + CoA = 2-succinylbenzoyl-CoA + AMP + diphosphate [RHEA:17009]
  Function: Converts 2-succinylbenzoate (OSB) to 2-succinylbenzoyl-CoA (OSB-CoA).
  Evidence for the pathway: by sequence model

Sub-pathway: menaquinol from 1,4-dihydroxy-2-naphthoate
Step 2 of 2: Demethylmenaquinone methyltransferase, gene menG (BCAH820_1607), UniProt B7JGZ8, EC 2.1.1.163
  a 2-demethylmenaquinol + S-adenosyl-L-methionine = a menaquinol + S-adenosyl-L-homocysteine + H(+) [RHEA:42640]
  Evidence for the pathway: by sequence model
